Siroheme biosynthesis in Shigella dysenteriae serotype 1 (strain Sd197)

Class: Porphyrin-containing compound metabolism

Sub-pathway: precorrin-2 from uroporphyrinogen III
Step 1 of 1: Siroheme synthase, gene cysG (SDY_3530), UniProt Q32AZ8, EC 2.1.1.107, 1.3.1.76, 4.99.1.4
  uroporphyrinogen III + 2 S-adenosyl-L-methionine = precorrin-2 + 2 S-adenosyl-L-homocysteine + H(+) [RHEA:32459]
  precorrin-2 + NAD(+) = sirohydrochlorin + NADH + 2 H(+) [RHEA:15613]
  siroheme + 2 H(+) = sirohydrochlorin + Fe(2+) [RHEA:24360]
  Function: Multifunctional enzyme that catalyzes the SAM-dependent methylations of uroporphyrinogen III at position C-2 and C-7 to form precorrin-2 via precorrin-1. Then it catalyzes the NAD-dependent ring dehydrogenation of precorrin-2 to yield sirohydrochlorin. Finally, it catalyzes the ferrochelation of sirohydrochlorin to yield siroheme.
  Evidence for the pathway: by sequence model

Sub-pathway: sirohydrochlorin from precorrin-2
Step 1 of 1: Siroheme synthase, gene cysG (SDY_3530), UniProt Q32AZ8, EC 2.1.1.107, 1.3.1.76, 4.99.1.4
  uroporphyrinogen III + 2 S-adenosyl-L-methionine = precorrin-2 + 2 S-adenosyl-L-homocysteine + H(+) [RHEA:32459]
  precorrin-2 + NAD(+) = sirohydrochlorin + NADH + 2 H(+) [RHEA:15613]
  siroheme + 2 H(+) = sirohydrochlorin + Fe(2+) [RHEA:24360]
  Function: Multifunctional enzyme that catalyzes the SAM-dependent methylations of uroporphyrinogen III at position C-2 and C-7 to form precorrin-2 via precorrin-1. Then it catalyzes the NAD-dependent ring dehydrogenation of precorrin-2 to yield sirohydrochlorin. Finally, it catalyzes the ferrochelation of sirohydrochlorin to yield siroheme.
  Evidence for the pathway: by sequence model

Sub-pathway: siroheme from sirohydrochlorin
Step 1 of 1: Siroheme synthase, gene cysG (SDY_3530), UniProt Q32AZ8, EC 2.1.1.107, 1.3.1.76, 4.99.1.4
  uroporphyrinogen III + 2 S-adenosyl-L-methionine = precorrin-2 + 2 S-adenosyl-L-homocysteine + H(+) [RHEA:32459]
  precorrin-2 + NAD(+) = sirohydrochlorin + NADH + 2 H(+) [RHEA:15613]
  siroheme + 2 H(+) = sirohydrochlorin + Fe(2+) [RHEA:24360]
  Evidence for the pathway: by sequence model
